2,4,5,2',4',5'-hexachlorobiphenyl (part 12 of 20)
Mus musculus, Comparative Toxicogenomics Database, MeSH C014024

- [2,4,4'-trichlorobiphenyl co-treated with 2,5,2',5'-tetrachlorobiphenyl co-treated with 2,4,5,2',5'-pentachlorobiphenyl co-treated with 2,2',3',4,4',5-hexachlorobiphenyl co-treated with 2,4,5,2',4',5'-hexachlorobiphenyl co-treated with PCB 180] results in decreased expression of NAB2 mRNA (PMID 25510870)
- [2,4,4'-trichlorobiphenyl co-treated with 2,5,2',5'-tetrachlorobiphenyl co-treated with 2,4,5,2',5'-pentachlorobiphenyl co-treated with 2,2',3',4,4',5-hexachlorobiphenyl co-treated with 2,4,5,2',4',5'-hexachlorobiphenyl co-treated with PCB 180] results in increased expression of NABP1 mRNA (PMID 25510870)
- [2,4,4'-trichlorobiphenyl co-treated with 2,5,2',5'-tetrachlorobiphenyl co-treated with 2,4,5,2',5'-pentachlorobiphenyl co-treated with 2,2',3',4,4',5-hexachlorobiphenyl co-treated with 2,4,5,2',4',5'-hexachlorobiphenyl co-treated with PCB 180] results in decreased expression of NAGS mRNA (PMID 25510870)
- [2,4,4'-trichlorobiphenyl co-treated with 2,5,2',5'-tetrachlorobiphenyl co-treated with 2,4,5,2',5'-pentachlorobiphenyl co-treated with 2,2',3',4,4',5-hexachlorobiphenyl co-treated with 2,4,5,2',4',5'-hexachlorobiphenyl co-treated with PCB 180] results in decreased expression of NALCN mRNA (PMID 25510870)
- [2,4,4'-trichlorobiphenyl co-treated with 2,5,2',5'-tetrachlorobiphenyl co-treated with 2,4,5,2',5'-pentachlorobiphenyl co-treated with 2,2',3',4,4',5-hexachlorobiphenyl co-treated with 2,4,5,2',4',5'-hexachlorobiphenyl co-treated with PCB 180] results in decreased expression of NALF2 mRNA (PMID 25510870)
- [2,4,4'-trichlorobiphenyl co-treated with 2,5,2',5'-tetrachlorobiphenyl co-treated with 2,4,5,2',5'-pentachlorobiphenyl co-treated with 2,2',3',4,4',5-hexachlorobiphenyl co-treated with 2,4,5,2',4',5'-hexachlorobiphenyl co-treated with PCB 180] results in increased expression of NANOS2 mRNA (PMID 25510870)
- [2,4,4'-trichlorobiphenyl co-treated with 2,5,2',5'-tetrachlorobiphenyl co-treated with 2,4,5,2',5'-pentachlorobiphenyl co-treated with 2,2',3',4,4',5-hexachlorobiphenyl co-treated with 2,4,5,2',4',5'-hexachlorobiphenyl co-treated with PCB 180] results in decreased expression of NAP1L5 mRNA (PMID 25510870)
- [2,4,4'-trichlorobiphenyl co-treated with 2,5,2',5'-tetrachlorobiphenyl co-treated with 2,4,5,2',5'-pentachlorobiphenyl co-treated with 2,2',3',4,4',5-hexachlorobiphenyl co-treated with 2,4,5,2',4',5'-hexachlorobiphenyl co-treated with PCB 180] results in increased expression of NASP mRNA (PMID 25510870)
- [2,4,4'-trichlorobiphenyl co-treated with 2,5,2',5'-tetrachlorobiphenyl co-treated with 2,4,5,2',5'-pentachlorobiphenyl co-treated with 2,2',3',4,4',5-hexachlorobiphenyl co-treated with 2,4,5,2',4',5'-hexachlorobiphenyl co-treated with PCB 180] results in decreased expression of NAT8 mRNA (PMID 25510870)
- [2,4,4'-trichlorobiphenyl co-treated with 2,5,2',5'-tetrachlorobiphenyl co-treated with 2,4,5,2',5'-pentachlorobiphenyl co-treated with 2,2',3',4,4',5-hexachlorobiphenyl co-treated with 2,4,5,2',4',5'-hexachlorobiphenyl co-treated with PCB 180] results in decreased expression of NAT8F2 mRNA (PMID 25510870)
- [2,4,4'-trichlorobiphenyl co-treated with 2,5,2',5'-tetrachlorobiphenyl co-treated with 2,4,5,2',5'-pentachlorobiphenyl co-treated with 2,2',3',4,4',5-hexachlorobiphenyl co-treated with 2,4,5,2',4',5'-hexachlorobiphenyl co-treated with PCB 180] results in increased expression of NAV2 mRNA (PMID 25510870)
- [2,4,4'-trichlorobiphenyl co-treated with 2,5,2',5'-tetrachlorobiphenyl co-treated with 2,4,5,2',5'-pentachlorobiphenyl co-treated with 2,2',3',4,4',5-hexachlorobiphenyl co-treated with 2,4,5,2',4',5'-hexachlorobiphenyl co-treated with PCB 180] results in increased expression of NCAPD2 mRNA (PMID 25510870)
- [2,4,4'-trichlorobiphenyl co-treated with 2,5,2',5'-tetrachlorobiphenyl co-treated with 2,4,5,2',5'-pentachlorobiphenyl co-treated with 2,2',3',4,4',5-hexachlorobiphenyl co-treated with 2,4,5,2',4',5'-hexachlorobiphenyl co-treated with PCB 180] results in increased expression of NCAPG mRNA (PMID 25510870)
- [2,4,4'-trichlorobiphenyl co-treated with 2,5,2',5'-tetrachlorobiphenyl co-treated with 2,4,5,2',5'-pentachlorobiphenyl co-treated with 2,2',3',4,4',5-hexachlorobiphenyl co-treated with 2,4,5,2',4',5'-hexachlorobiphenyl co-treated with PCB 180] results in increased expression of NCAPG2 mRNA (PMID 25510870)
- [2,4,4'-trichlorobiphenyl co-treated with 2,5,2',5'-tetrachlorobiphenyl co-treated with 2,4,5,2',5'-pentachlorobiphenyl co-treated with 2,2',3',4,4',5-hexachlorobiphenyl co-treated with 2,4,5,2',4',5'-hexachlorobiphenyl co-treated with PCB 180] results in increased expression of NCAPH mRNA (PMID 25510870)
- [2,4,4'-trichlorobiphenyl co-treated with 2,5,2',5'-tetrachlorobiphenyl co-treated with 2,4,5,2',5'-pentachlorobiphenyl co-treated with 2,2',3',4,4',5-hexachlorobiphenyl co-treated with 2,4,5,2',4',5'-hexachlorobiphenyl co-treated with PCB 180] results in decreased expression of NDUFA2 mRNA (PMID 25510870)
- [2,4,4'-trichlorobiphenyl co-treated with 2,5,2',5'-tetrachlorobiphenyl co-treated with 2,4,5,2',5'-pentachlorobiphenyl co-treated with 2,2',3',4,4',5-hexachlorobiphenyl co-treated with 2,4,5,2',4',5'-hexachlorobiphenyl co-treated with PCB 180] results in decreased expression of NDUFA7 mRNA (PMID 25510870)
- [2,4,4'-trichlorobiphenyl co-treated with 2,5,2',5'-tetrachlorobiphenyl co-treated with 2,4,5,2',5'-pentachlorobiphenyl co-treated with 2,2',3',4,4',5-hexachlorobiphenyl co-treated with 2,4,5,2',4',5'-hexachlorobiphenyl co-treated with PCB 180] results in decreased expression of NDUFV3 mRNA (PMID 25510870)
- [2,4,4'-trichlorobiphenyl co-treated with 2,5,2',5'-tetrachlorobiphenyl co-treated with 2,4,5,2',5'-pentachlorobiphenyl co-treated with 2,2',3',4,4',5-hexachlorobiphenyl co-treated with 2,4,5,2',4',5'-hexachlorobiphenyl co-treated with PCB 180] results in decreased expression of NECAB1 mRNA (PMID 25510870)
- [2,4,4'-trichlorobiphenyl co-treated with 2,5,2',5'-tetrachlorobiphenyl co-treated with 2,4,5,2',5'-pentachlorobiphenyl co-treated with 2,2',3',4,4',5-hexachlorobiphenyl co-treated with 2,4,5,2',4',5'-hexachlorobiphenyl co-treated with PCB 180] results in decreased expression of NECAB2 mRNA (PMID 25510870)
- [2,4,4'-trichlorobiphenyl co-treated with 2,5,2',5'-tetrachlorobiphenyl co-treated with 2,4,5,2',5'-pentachlorobiphenyl co-treated with 2,2',3',4,4',5-hexachlorobiphenyl co-treated with 2,4,5,2',4',5'-hexachlorobiphenyl co-treated with PCB 180] results in decreased expression of NECTIN4 mRNA (PMID 25510870)
- [2,4,4'-trichlorobiphenyl co-treated with 2,5,2',5'-tetrachlorobiphenyl co-treated with 2,4,5,2',5'-pentachlorobiphenyl co-treated with 2,2',3',4,4',5-hexachlorobiphenyl co-treated with 2,4,5,2',4',5'-hexachlorobiphenyl co-treated with PCB 180] results in increased expression of NEDD4L mRNA (PMID 25510870)
- [2,4,4'-trichlorobiphenyl co-treated with 2,5,2',5'-tetrachlorobiphenyl co-treated with 2,4,5,2',5'-pentachlorobiphenyl co-treated with 2,2',3',4,4',5-hexachlorobiphenyl co-treated with 2,4,5,2',4',5'-hexachlorobiphenyl co-treated with PCB 180] results in decreased expression of NEFH mRNA (PMID 25510870)
- [2,4,4'-trichlorobiphenyl co-treated with 2,5,2',5'-tetrachlorobiphenyl co-treated with 2,4,5,2',5'-pentachlorobiphenyl co-treated with 2,2',3',4,4',5-hexachlorobiphenyl co-treated with 2,4,5,2',4',5'-hexachlorobiphenyl co-treated with PCB 180] results in decreased expression of NEFL mRNA (PMID 25510870)
- [2,4,4'-trichlorobiphenyl co-treated with 2,5,2',5'-tetrachlorobiphenyl co-treated with 2,4,5,2',5'-pentachlorobiphenyl co-treated with 2,2',3',4,4',5-hexachlorobiphenyl co-treated with 2,4,5,2',4',5'-hexachlorobiphenyl co-treated with PCB 180] results in increased expression of NEIL3 mRNA (PMID 25510870)
- [2,4,4'-trichlorobiphenyl co-treated with 2,5,2',5'-tetrachlorobiphenyl co-treated with 2,4,5,2',5'-pentachlorobiphenyl co-treated with 2,2',3',4,4',5-hexachlorobiphenyl co-treated with 2,4,5,2',4',5'-hexachlorobiphenyl co-treated with PCB 180] results in increased expression of NEK2 mRNA (PMID 25510870)
- [2,4,4'-trichlorobiphenyl co-treated with 2,5,2',5'-tetrachlorobiphenyl co-treated with 2,4,5,2',5'-pentachlorobiphenyl co-treated with 2,2',3',4,4',5-hexachlorobiphenyl co-treated with 2,4,5,2',4',5'-hexachlorobiphenyl co-treated with PCB 180] results in decreased expression of NELL2 mRNA (PMID 25510870)
- [2,4,4'-trichlorobiphenyl co-treated with 2,5,2',5'-tetrachlorobiphenyl co-treated with 2,4,5,2',5'-pentachlorobiphenyl co-treated with 2,2',3',4,4',5-hexachlorobiphenyl co-treated with 2,4,5,2',4',5'-hexachlorobiphenyl co-treated with PCB 180] results in decreased expression of NEURL1A mRNA (PMID 25510870)
- [2,4,4'-trichlorobiphenyl co-treated with 2,5,2',5'-tetrachlorobiphenyl co-treated with 2,4,5,2',5'-pentachlorobiphenyl co-treated with 2,2',3',4,4',5-hexachlorobiphenyl co-treated with 2,4,5,2',4',5'-hexachlorobiphenyl co-treated with PCB 180] results in increased expression of NEUROD4 mRNA (PMID 25510870)
- [2,4,4'-trichlorobiphenyl co-treated with 2,5,2',5'-tetrachlorobiphenyl co-treated with 2,4,5,2',5'-pentachlorobiphenyl co-treated with 2,2',3',4,4',5-hexachlorobiphenyl co-treated with 2,4,5,2',4',5'-hexachlorobiphenyl co-treated with PCB 180] results in increased expression of NFIB mRNA (PMID 25510870)
- NFKB1 affects the susceptibility to 2,4,5,2',4',5'-hexachlorobiphenyl (PMID 15201435)
- NFKB1 protein results in increased susceptibility to 2,4,5,2',4',5'-hexachlorobiphenyl (PMID 18644402)
- [2,4,5,2',4',5'-hexachlorobiphenyl co-treated with PCB 180 co-treated with 2,4,5,2',5'-pentachlorobiphenyl] inhibits the reaction [Lipopolysaccharides results in increased degradation of NFKBIA protein] (PMID 26141388)
- [2,4,5,2',4',5'-hexachlorobiphenyl co-treated with PCB 180] inhibits the reaction [Lipopolysaccharides results in increased degradation of NFKBIA protein] (PMID 26141388)
- [2,4,5,2',5'-pentachlorobiphenyl co-treated with 2,4,5,2',4',5'-hexachlorobiphenyl] inhibits the reaction [Lipopolysaccharides results in increased degradation of NFKBIA protein] (PMID 26141388)
- [2,4,4'-trichlorobiphenyl co-treated with 2,5,2',5'-tetrachlorobiphenyl co-treated with 2,4,5,2',5'-pentachlorobiphenyl co-treated with 2,2',3',4,4',5-hexachlorobiphenyl co-treated with 2,4,5,2',4',5'-hexachlorobiphenyl co-treated with PCB 180] results in increased expression of NFYA mRNA (PMID 25510870)
- [2,4,4'-trichlorobiphenyl co-treated with 2,5,2',5'-tetrachlorobiphenyl co-treated with 2,4,5,2',5'-pentachlorobiphenyl co-treated with 2,2',3',4,4',5-hexachlorobiphenyl co-treated with 2,4,5,2',4',5'-hexachlorobiphenyl co-treated with PCB 180] results in increased expression of NFYB mRNA (PMID 25510870)
- [2,4,4'-trichlorobiphenyl co-treated with 2,5,2',5'-tetrachlorobiphenyl co-treated with 2,4,5,2',5'-pentachlorobiphenyl co-treated with 2,2',3',4,4',5-hexachlorobiphenyl co-treated with 2,4,5,2',4',5'-hexachlorobiphenyl co-treated with PCB 180] results in increased expression of NHLH1 mRNA (PMID 25510870)
- [2,4,4'-trichlorobiphenyl co-treated with 2,5,2',5'-tetrachlorobiphenyl co-treated with 2,4,5,2',5'-pentachlorobiphenyl co-treated with 2,2',3',4,4',5-hexachlorobiphenyl co-treated with 2,4,5,2',4',5'-hexachlorobiphenyl co-treated with PCB 180] results in increased expression of NHLH2 mRNA (PMID 25510870)
- [2,4,4'-trichlorobiphenyl co-treated with 2,5,2',5'-tetrachlorobiphenyl co-treated with 2,4,5,2',5'-pentachlorobiphenyl co-treated with 2,2',3',4,4',5-hexachlorobiphenyl co-treated with 2,4,5,2',4',5'-hexachlorobiphenyl co-treated with PCB 180] results in increased expression of NIBAN3 mRNA (PMID 25510870)
- [2,4,4'-trichlorobiphenyl co-treated with 2,5,2',5'-tetrachlorobiphenyl co-treated with 2,4,5,2',5'-pentachlorobiphenyl co-treated with 2,2',3',4,4',5-hexachlorobiphenyl co-treated with 2,4,5,2',4',5'-hexachlorobiphenyl co-treated with PCB 180] results in decreased expression of NKAIN2 mRNA (PMID 25510870)
- [2,4,4'-trichlorobiphenyl co-treated with 2,5,2',5'-tetrachlorobiphenyl co-treated with 2,4,5,2',5'-pentachlorobiphenyl co-treated with 2,2',3',4,4',5-hexachlorobiphenyl co-treated with 2,4,5,2',4',5'-hexachlorobiphenyl co-treated with PCB 180] results in increased expression of NKD1 mRNA (PMID 25510870)
- [2,4,4'-trichlorobiphenyl co-treated with 2,5,2',5'-tetrachlorobiphenyl co-treated with 2,4,5,2',5'-pentachlorobiphenyl co-treated with 2,2',3',4,4',5-hexachlorobiphenyl co-treated with 2,4,5,2',4',5'-hexachlorobiphenyl co-treated with PCB 180] results in decreased expression of NLRP2 mRNA (PMID 25510870)
- [2,4,4'-trichlorobiphenyl co-treated with 2,5,2',5'-tetrachlorobiphenyl co-treated with 2,4,5,2',5'-pentachlorobiphenyl co-treated with 2,2',3',4,4',5-hexachlorobiphenyl co-treated with 2,4,5,2',4',5'-hexachlorobiphenyl co-treated with PCB 180] results in increased expression of NLRP4E mRNA (PMID 25510870)
- [2,4,4'-trichlorobiphenyl co-treated with 2,5,2',5'-tetrachlorobiphenyl co-treated with 2,4,5,2',5'-pentachlorobiphenyl co-treated with 2,2',3',4,4',5-hexachlorobiphenyl co-treated with 2,4,5,2',4',5'-hexachlorobiphenyl co-treated with PCB 180] results in increased expression of NLRP5 mRNA (PMID 25510870)
- [2,4,4'-trichlorobiphenyl co-treated with 2,5,2',5'-tetrachlorobiphenyl co-treated with 2,4,5,2',5'-pentachlorobiphenyl co-treated with 2,2',3',4,4',5-hexachlorobiphenyl co-treated with 2,4,5,2',4',5'-hexachlorobiphenyl co-treated with PCB 180] results in decreased expression of NLRP9A mRNA (PMID 25510870)
- [2,4,4'-trichlorobiphenyl co-treated with 2,5,2',5'-tetrachlorobiphenyl co-treated with 2,4,5,2',5'-pentachlorobiphenyl co-treated with 2,2',3',4,4',5-hexachlorobiphenyl co-treated with 2,4,5,2',4',5'-hexachlorobiphenyl co-treated with PCB 180] results in decreased expression of NLRP9B mRNA (PMID 25510870)
- [2,4,4'-trichlorobiphenyl co-treated with 2,5,2',5'-tetrachlorobiphenyl co-treated with 2,4,5,2',5'-pentachlorobiphenyl co-treated with 2,2',3',4,4',5-hexachlorobiphenyl co-treated with 2,4,5,2',4',5'-hexachlorobiphenyl co-treated with PCB 180] results in increased expression of NME4 mRNA (PMID 25510870)
- [2,4,4'-trichlorobiphenyl co-treated with 2,5,2',5'-tetrachlorobiphenyl co-treated with 2,4,5,2',5'-pentachlorobiphenyl co-treated with 2,2',3',4,4',5-hexachlorobiphenyl co-treated with 2,4,5,2',4',5'-hexachlorobiphenyl co-treated with PCB 180] results in decreased expression of NMNAT2 mRNA (PMID 25510870)
- [2,4,4'-trichlorobiphenyl co-treated with 2,5,2',5'-tetrachlorobiphenyl co-treated with 2,4,5,2',5'-pentachlorobiphenyl co-treated with 2,2',3',4,4',5-hexachlorobiphenyl co-treated with 2,4,5,2',4',5'-hexachlorobiphenyl co-treated with PCB 180] results in decreased expression of NMS mRNA (PMID 25510870)
- [2,4,4'-trichlorobiphenyl co-treated with 2,5,2',5'-tetrachlorobiphenyl co-treated with 2,4,5,2',5'-pentachlorobiphenyl co-treated with 2,2',3',4,4',5-hexachlorobiphenyl co-treated with 2,4,5,2',4',5'-hexachlorobiphenyl co-treated with PCB 180] results in increased expression of NNT mRNA (PMID 25510870)
- [Tetrachlorodibenzodioxin co-treated with 2,4,5,2',4',5'-hexachlorobiphenyl co-treated with Diethylhexyl Phthalate co-treated with bisphenol A] results in increased expression of NOCT mRNA (PMID 28433925)
- Tetrachlorodibenzodioxin promotes the reaction [2,4,5,2',4',5'-hexachlorobiphenyl results in increased expression of NOL3 mRNA] (PMID 21851831)
- [2,4,4'-trichlorobiphenyl co-treated with 2,5,2',5'-tetrachlorobiphenyl co-treated with 2,4,5,2',5'-pentachlorobiphenyl co-treated with 2,2',3',4,4',5-hexachlorobiphenyl co-treated with 2,4,5,2',4',5'-hexachlorobiphenyl co-treated with PCB 180] results in increased expression of NOL4 mRNA (PMID 25510870)
- [2,4,4'-trichlorobiphenyl co-treated with 2,5,2',5'-tetrachlorobiphenyl co-treated with 2,4,5,2',5'-pentachlorobiphenyl co-treated with 2,2',3',4,4',5-hexachlorobiphenyl co-treated with 2,4,5,2',4',5'-hexachlorobiphenyl co-treated with PCB 180] results in increased expression of NOP58 mRNA (PMID 25510870)
- [2,4,5,2',4',5'-hexachlorobiphenyl co-treated with PCB 180] inhibits the reaction [Lipopolysaccharides results in increased expression of NOS2 protein] (PMID 26141388)
- [2,4,5,2',5'-pentachlorobiphenyl co-treated with 2,4,5,2',4',5'-hexachlorobiphenyl co-treated with PCB 180] inhibits the reaction [Lipopolysaccharides results in increased expression of NOS2 protein] (PMID 26141388)
- [2,4,5,2',5'-pentachlorobiphenyl co-treated with 2,4,5,2',4',5'-hexachlorobiphenyl] inhibits the reaction [Lipopolysaccharides results in increased expression of NOS2 protein] (PMID 26141388)
- [2,4,4'-trichlorobiphenyl co-treated with 2,5,2',5'-tetrachlorobiphenyl co-treated with 2,4,5,2',5'-pentachlorobiphenyl co-treated with 2,2',3',4,4',5-hexachlorobiphenyl co-treated with 2,4,5,2',4',5'-hexachlorobiphenyl co-treated with PCB 180] results in increased expression of NOVA1 mRNA (PMID 25510870)
- [Tetrachlorodibenzodioxin co-treated with 2,4,5,2',4',5'-hexachlorobiphenyl co-treated with Diethylhexyl Phthalate co-treated with bisphenol A] results in increased expression of NPC1 mRNA (PMID 28433925)
- [Dietary Sucrose co-treated with Dietary Fats co-treated with bisphenol A co-treated with Diethylhexyl Phthalate co-treated with Tetrachlorodibenzodioxin co-treated with 2,4,5,2',4',5'-hexachlorobiphenyl] results in decreased expression of NPC1L1 mRNA (PMID 30722647)
- [2,4,4'-trichlorobiphenyl co-treated with 2,5,2',5'-tetrachlorobiphenyl co-treated with 2,4,5,2',5'-pentachlorobiphenyl co-treated with 2,2',3',4,4',5-hexachlorobiphenyl co-treated with 2,4,5,2',4',5'-hexachlorobiphenyl co-treated with PCB 180] results in decreased expression of NPTX1 mRNA (PMID 25510870)
- [2,4,4'-trichlorobiphenyl co-treated with 2,5,2',5'-tetrachlorobiphenyl co-treated with 2,4,5,2',5'-pentachlorobiphenyl co-treated with 2,2',3',4,4',5-hexachlorobiphenyl co-treated with 2,4,5,2',4',5'-hexachlorobiphenyl co-treated with PCB 180] results in decreased expression of NPY4R mRNA (PMID 25510870)
- [2,4,4'-trichlorobiphenyl co-treated with 2,5,2',5'-tetrachlorobiphenyl co-treated with 2,4,5,2',5'-pentachlorobiphenyl co-treated with 2,2',3',4,4',5-hexachlorobiphenyl co-treated with 2,4,5,2',4',5'-hexachlorobiphenyl co-treated with PCB 180] results in decreased expression of NPY4R protein (PMID 25510870)
- 2,4,5,2',4',5'-hexachlorobiphenyl promotes the reaction [Tetrachlorodibenzodioxin results in increased expression of NQO1 mRNA] (PMID 21851831)
- [Tetrachlorodibenzodioxin co-treated with bisphenol A co-treated with 2,4,5,2',4',5'-hexachlorobiphenyl co-treated with Diethylhexyl Phthalate co-treated with Dietary Fats] results in decreased expression of NQO1 mRNA (PMID 23756648)
- Tetrachlorodibenzodioxin promotes the reaction [2,4,5,2',4',5'-hexachlorobiphenyl results in increased expression of NQO1 mRNA] (PMID 21851831)
- [Tetrachlorodibenzodioxin co-treated with 2,4,5,2',4',5'-hexachlorobiphenyl co-treated with Diethylhexyl Phthalate co-treated with bisphenol A] results in decreased expression of NQO2 mRNA (PMID 28433925)
- [Tetrachlorodibenzodioxin co-treated with 2,4,5,2',4',5'-hexachlorobiphenyl co-treated with Diethylhexyl Phthalate co-treated with bisphenol A] results in decreased expression of NR1D1 mRNA (PMID 28433925)
- [Tetrachlorodibenzodioxin co-treated with 2,4,5,2',4',5'-hexachlorobiphenyl co-treated with Diethylhexyl Phthalate co-treated with bisphenol A] results in increased expression of NR1D1 mRNA (PMID 32784060)
- [Tetrachlorodibenzodioxin co-treated with 2,4,5,2',4',5'-hexachlorobiphenyl co-treated with Diethylhexyl Phthalate co-treated with bisphenol A] results in increased expression of NR1D2 mRNA (PMID 28433925)
- [Tetrachlorodibenzodioxin co-treated with bisphenol A co-treated with 2,4,5,2',4',5'-hexachlorobiphenyl co-treated with Diethylhexyl Phthalate] inhibits the reaction [Dietary Fats results in increased expression of NR1H2 mRNA] (PMID 23756648)
- [Tetrachlorodibenzodioxin co-treated with bisphenol A co-treated with 2,4,5,2',4',5'-hexachlorobiphenyl co-treated with Diethylhexyl Phthalate co-treated with Dietary Fats] results in increased expression of NR1H3 mRNA (PMID 23756648)
- [Tetrachlorodibenzodioxin co-treated with 2,4,5,2',4',5'-hexachlorobiphenyl co-treated with Diethylhexyl Phthalate co-treated with bisphenol A] results in increased expression of NR1H4 mRNA (PMID 28433925)
- 2,4,5,2',4',5'-hexachlorobiphenyl affects the reaction [NR1I2 protein affects the expression of OAS2 mRNA] (PMID 32352317)
- 2,4,5,2',4',5'-hexachlorobiphenyl affects the reaction [NR1I2 protein affects the expression of OPTN mRNA] (PMID 32352317)
- 2,4,5,2',4',5'-hexachlorobiphenyl affects the reaction [NR1I2 protein affects the expression of PAPSS2 mRNA] (PMID 32352317)
- 2,4,5,2',4',5'-hexachlorobiphenyl affects the reaction [NR1I2 protein affects the expression of PCLAF mRNA] (PMID 32352317)
- 2,4,5,2',4',5'-hexachlorobiphenyl affects the reaction [NR1I2 protein affects the expression of PDE4B mRNA] (PMID 32352317)
- 2,4,5,2',4',5'-hexachlorobiphenyl affects the reaction [NR1I2 protein affects the expression of PIM1 mRNA] (PMID 32352317)
- 2,4,5,2',4',5'-hexachlorobiphenyl affects the reaction [NR1I2 protein affects the expression of PLA2G12A mRNA] (PMID 32352317)
- 2,4,5,2',4',5'-hexachlorobiphenyl affects the reaction [NR1I2 protein affects the expression of PXK mRNA] (PMID 32352317)
- 2,4,5,2',4',5'-hexachlorobiphenyl affects the reaction [NR1I2 protein affects the expression of RRM2 mRNA] (PMID 32352317)
- 2,4,5,2',4',5'-hexachlorobiphenyl affects the reaction [NR1I2 protein affects the expression of S100A9 mRNA] (PMID 32352317)
- 2,4,5,2',4',5'-hexachlorobiphenyl affects the reaction [NR1I2 protein affects the expression of SELENBP2 mRNA] (PMID 32352317)
- 2,4,5,2',4',5'-hexachlorobiphenyl affects the reaction [NR1I2 protein affects the expression of SERPINA3K mRNA] (PMID 32352317)
- 2,4,5,2',4',5'-hexachlorobiphenyl affects the reaction [NR1I2 protein affects the expression of SIGLECH mRNA] (PMID 32352317)
- 2,4,5,2',4',5'-hexachlorobiphenyl affects the reaction [NR1I2 protein affects the expression of SMARCA5 mRNA] (PMID 32352317)
- 2,4,5,2',4',5'-hexachlorobiphenyl affects the reaction [NR1I2 protein affects the expression of TGIF1 mRNA] (PMID 32352317)
- 2,4,5,2',4',5'-hexachlorobiphenyl affects the reaction [NR1I2 protein affects the expression of TOMM40L mRNA] (PMID 32352317)
- 2,4,5,2',4',5'-hexachlorobiphenyl affects the reaction [NR1I2 protein affects the expression of UHRF1 mRNA] (PMID 32352317)
- 2,4,5,2',4',5'-hexachlorobiphenyl affects the reaction [NR1I2 protein affects the expression of WIPI1 mRNA] (PMID 32352317)
- [bisphenol A co-treated with Tetrachlorodibenzodioxin co-treated with 2,4,5,2',4',5'-hexachlorobiphenyl co-treated with Diethylhexyl Phthalate] affects the reaction [[Dietary Fats co-treated with Sucrose] affects the expression of NR1I2 mRNA] (PMID 25909471)
- NR1I2 protein affects the susceptibility to 2,4,5,2',4',5'-hexachlorobiphenyl (PMID 32352317)
- [NR1I2 protein affects the susceptibility to 2,4,5,2',4',5'-hexachlorobiphenyl] which affects the expression of PRDX2 mRNA (PMID 32352317)
- [NR1I2 protein affects the susceptibility to 2,4,5,2',4',5'-hexachlorobiphenyl] which affects the expression of PRXL2A mRNA (PMID 32352317)
- [NR1I2 protein affects the susceptibility to 2,4,5,2',4',5'-hexachlorobiphenyl] which affects the expression of SLCO1A1 mRNA (PMID 32352317)
- [NR1I2 protein affects the susceptibility to 2,4,5,2',4',5'-hexachlorobiphenyl] which affects the expression of SULT2A1 mRNA (PMID 32352317)
- REG1 protein affects the reaction [2,4,5,2',4',5'-hexachlorobiphenyl results in decreased expression of NR1I2 mRNA] (PMID 32352317)
- TRY10 protein affects the reaction [2,4,5,2',4',5'-hexachlorobiphenyl results in decreased expression of NR1I2 mRNA] (PMID 32352317)
- TYRP1 protein affects the reaction [2,4,5,2',4',5'-hexachlorobiphenyl results in decreased expression of NR1I2 mRNA] (PMID 32352317)
- 2,4,5,2',4',5'-hexachlorobiphenyl inhibits the reaction [Androstenols results in decreased activity of NR1I3 protein] (PMID 19746742)
- NR1I3 protein affects the reaction [2,4,5,2',4',5'-hexachlorobiphenyl results in decreased abundance of Vitamin A] (PMID 31449830)
- NR1I3 protein affects the reaction [2,4,5,2',4',5'-hexachlorobiphenyl results in decreased expression of PEPCK1 mRNA] (PMID 31449830)
- NR1I3 protein affects the reaction [2,4,5,2',4',5'-hexachlorobiphenyl results in decreased expression of PPARG mRNA] (PMID 31449830)
- NR1I3 protein affects the reaction [2,4,5,2',4',5'-hexachlorobiphenyl results in decreased expression of PPARG protein] (PMID 31449830)
- NR1I3 protein affects the reaction [2,4,5,2',4',5'-hexachlorobiphenyl results in decreased expression of RARB mRNA] (PMID 31449830)
- NR1I3 protein affects the reaction [2,4,5,2',4',5'-hexachlorobiphenyl results in decreased expression of RBP4 mRNA] (PMID 31449830)
- NR1I3 protein affects the reaction [2,4,5,2',4',5'-hexachlorobiphenyl results in decreased expression of RBP4 protein] (PMID 31449830)
- NR1I3 protein affects the reaction [[retinol acetate co-treated with 2,4,5,2',4',5'-hexachlorobiphenyl] results in increased expression of PPARG mRNA] (PMID 31449830)
- NR1I3 protein affects the susceptibility to 2,4,5,2',4',5'-hexachlorobiphenyl (PMID 31449830)
- [Tetrachlorodibenzodioxin co-treated with 2,4,5,2',4',5'-hexachlorobiphenyl co-treated with Diethylhexyl Phthalate co-treated with bisphenol A] results in increased expression of NR1I3 mRNA (PMID 28433925)
- [Tetrachlorodibenzodioxin co-treated with 2,4,5,2',4',5'-hexachlorobiphenyl co-treated with Diethylhexyl Phthalate co-treated with bisphenol A] results in decreased expression of NR3C1 mRNA (PMID 32784060)
- [2,4,4'-trichlorobiphenyl co-treated with 2,5,2',5'-tetrachlorobiphenyl co-treated with 2,4,5,2',5'-pentachlorobiphenyl co-treated with 2,2',3',4,4',5-hexachlorobiphenyl co-treated with 2,4,5,2',4',5'-hexachlorobiphenyl co-treated with PCB 180] results in decreased expression of NR3C2 mRNA (PMID 25510870)
- [Tetrachlorodibenzodioxin co-treated with 2,4,5,2',4',5'-hexachlorobiphenyl co-treated with Diethylhexyl Phthalate co-treated with bisphenol A] affects the expression of NR3C2 mRNA (PMID 32784060)
- [Tetrachlorodibenzodioxin co-treated with 2,4,5,2',4',5'-hexachlorobiphenyl co-treated with Diethylhexyl Phthalate co-treated with bisphenol A] results in decreased expression of NR3C2 (PMID 32784060)
- [2,4,4'-trichlorobiphenyl co-treated with 2,5,2',5'-tetrachlorobiphenyl co-treated with 2,4,5,2',5'-pentachlorobiphenyl co-treated with 2,2',3',4,4',5-hexachlorobiphenyl co-treated with 2,4,5,2',4',5'-hexachlorobiphenyl co-treated with PCB 180] results in increased expression of NR4A2 mRNA (PMID 25510870)
- 2,4,5,2',4',5'-hexachlorobiphenyl promotes the reaction [Tetrachlorodibenzodioxin results in increased expression of NRG1 mRNA] (PMID 21851831)
- [2,4,4'-trichlorobiphenyl co-treated with 2,5,2',5'-tetrachlorobiphenyl co-treated with 2,4,5,2',5'-pentachlorobiphenyl co-treated with 2,2',3',4,4',5-hexachlorobiphenyl co-treated with 2,4,5,2',4',5'-hexachlorobiphenyl co-treated with PCB 180] results in decreased expression of NRG3 mRNA (PMID 25510870)
- [2,4,4'-trichlorobiphenyl co-treated with 2,5,2',5'-tetrachlorobiphenyl co-treated with 2,4,5,2',5'-pentachlorobiphenyl co-treated with 2,2',3',4,4',5-hexachlorobiphenyl co-treated with 2,4,5,2',4',5'-hexachlorobiphenyl co-treated with PCB 180] results in decreased expression of NRK mRNA (PMID 25510870)
- [2,4,4'-trichlorobiphenyl co-treated with 2,5,2',5'-tetrachlorobiphenyl co-treated with 2,4,5,2',5'-pentachlorobiphenyl co-treated with 2,2',3',4,4',5-hexachlorobiphenyl co-treated with 2,4,5,2',4',5'-hexachlorobiphenyl co-treated with PCB 180] results in decreased expression of NRXN3 mRNA (PMID 25510870)
- [2,4,4'-trichlorobiphenyl co-treated with 2,5,2',5'-tetrachlorobiphenyl co-treated with 2,4,5,2',5'-pentachlorobiphenyl co-treated with 2,2',3',4,4',5-hexachlorobiphenyl co-treated with 2,4,5,2',4',5'-hexachlorobiphenyl co-treated with PCB 180] results in increased expression of NSD2 mRNA (PMID 25510870)
- [Tetrachlorodibenzodioxin co-treated with 2,4,5,2',4',5'-hexachlorobiphenyl co-treated with Diethylhexyl Phthalate co-treated with bisphenol A] results in decreased expression of NSDHL mRNA (PMID 28433925)
- [2,4,4'-trichlorobiphenyl co-treated with 2,5,2',5'-tetrachlorobiphenyl co-treated with 2,4,5,2',5'-pentachlorobiphenyl co-treated with 2,2',3',4,4',5-hexachlorobiphenyl co-treated with 2,4,5,2',4',5'-hexachlorobiphenyl co-treated with PCB 180] results in increased expression of NSF mRNA (PMID 25510870)
- [2,4,4'-trichlorobiphenyl co-treated with 2,5,2',5'-tetrachlorobiphenyl co-treated with 2,4,5,2',5'-pentachlorobiphenyl co-treated with 2,2',3',4,4',5-hexachlorobiphenyl co-treated with 2,4,5,2',4',5'-hexachlorobiphenyl co-treated with PCB 180] results in increased expression of NSL1 mRNA (PMID 25510870)
- [2,4,4'-trichlorobiphenyl co-treated with 2,5,2',5'-tetrachlorobiphenyl co-treated with 2,4,5,2',5'-pentachlorobiphenyl co-treated with 2,2',3',4,4',5-hexachlorobiphenyl co-treated with 2,4,5,2',4',5'-hexachlorobiphenyl co-treated with PCB 180] results in decreased expression of NTM mRNA (PMID 25510870)
- [2,4,4'-trichlorobiphenyl co-treated with 2,5,2',5'-tetrachlorobiphenyl co-treated with 2,4,5,2',5'-pentachlorobiphenyl co-treated with 2,2',3',4,4',5-hexachlorobiphenyl co-treated with 2,4,5,2',4',5'-hexachlorobiphenyl co-treated with PCB 180] results in decreased expression of NTSR1 mRNA (PMID 25510870)
- [2,4,4'-trichlorobiphenyl co-treated with 2,5,2',5'-tetrachlorobiphenyl co-treated with 2,4,5,2',5'-pentachlorobiphenyl co-treated with 2,2',3',4,4',5-hexachlorobiphenyl co-treated with 2,4,5,2',4',5'-hexachlorobiphenyl co-treated with PCB 180] results in increased expression of NUF2 mRNA (PMID 25510870)
